MNXR186049: reaction in the MetaNetX namespace

Reaction: N,N'-diacetylchitobiose + N-acetyl-D-glucosaminate = [(1->4)-beta-N-acetyl-D-glucosaminyl]n-(1->4)-N-acetyl-2-deoxy-2-amino-D-gluconate + H2O
Not balanced or not checked.
Compounds:
- N,N'-diacetylchitobiose (MNXM1106005; chebi:28681), C16H28N2O11, charge 0, SMILES CC(=O)N[C@H]1[C@H](O[C@H]2[C@H](O)[C@@H](NC(C)=O)C(O)O[C@@H]2CO)O[C@H](CO)[C@@H](O)[C@@H]1O
- N-acetyl-D-glucosaminate (MNXM2262; chebi:38439), C8H14NO7, charge -1, SMILES CC(=O)N[C@@H](C(=O)[O-])[C@@H](O)[C@H](O)[C@H](O)CO
- [(1->4)-beta-N-acetyl-D-glucosaminyl]n-(1->4)-N-acetyl-2-deoxy-2-amino-D-gluconate (MNXM164403; metacycM:Chitin-NAc-2-deoxy-2-amino-D-gluconate), C32H52N4O22*, charge -1, SMILES [*]O[C@H]1[C@H](O)[C@@H](NC(C)=O)[C@H](O[C@H]2[C@H](O)[C@@H](NC(C)=O)[C@H](O[C@H]3[C@H](O)[C@@H](NC(C)=O)[C@H](O[C@@H]([C@H](O)[C@@H](NC(C)=O)C(=O)[O-])[C@H](O)CO)O[C@@H]3CO)O[C@@H]2CO)O[C@@H]1CO
- H2O (WATER; mnx:WATER), H2O, charge 0, SMILES [H]O[H]

The same reaction in each source database:
- ModelSEED rxn45004: H2O + Chitin-NAc-2-deoxy-2-amino-D-gluconate = N-Acetyl-D-glucosaminate + Chitobiose
